Primitive hemopoiesis enabled by nampt1 Drer
Organism: Danio rerio
Type: Gene Ontology causal activity model
Gene products: nampt1

Activities:
1. activity of nampt1 [PMID 38685093]
   is causally upstream of or within NAD+ metabolic process [PMID 38685093]

2. activity of nampt1 [PMID 38685093]
   is causally upstream of or within primitive hemopoiesis [PMID 38685093]